butylparaben
Danio rerio, Comparative Toxicogenomics Database, MeSH C038091

Butylparaben results in decreased expression of mRNA:
- a1cf, a2m2e, abca1b, abcc2, abcf2a, abhd4, abtb2a, acot14, acot16, acot17, acot18, acp5a, adh8a, adh8b, adra2da, afp4, aftphb, agt, agxtb, ahdc1, akap7, akr1a1a, aldh3b4, aldob, ambp, angptl2a, angptl2b, angptl3, angptl5, ankrd1b, ankrd9, antxr2a, anxa2b, apoa1b, apoa2, apoa4a, apoa4b.1, apoa4b.2, apoa4b.3, apoba, apobb.1, apoc1, apoc2, apoea, apoeb, apom, aqp11, aqp12, arr3a, atic, azin1a, bcap31, bckdhbl, bfb, bhlhe41, bmal2, btbd16, c1galt1lb, c3a.1, c3a.2, c3a.6, c3b.2, c3a.3, c5, c8a, c8b, c8g, c9, camk1a, cblb, cbln11, ccnb1l, cd28, cetp, cfb, cfh, cfhl4, cfhl5, chrna2b, chst7, cidea, cki, ckmt1, cldn10a, cldn7a, col10a1a, col8a2, comtd1a, cp, cpb2, creb3l1, crip1, cry2, crybgx, ctps1a, ctrb.1, ctsla, cyp2aa1, cyp2aa2, cyp2aa3, cyp2aa4, cyp2aa7, cyp2aa8, cyp2aa9, cyp2k17, cyp2r1, cyp2x6, cyp2x7, cyp4v2a, dao.1, dao.2, dao.3, dap, dclre1a, dcst1, ddit4, dgat2, dhcr24, dhrs13a.2, dkk3a, dmgdh, dpydb, drd6b, eaf2, ecrg4a, emilin3a, EMP1, enam, epas1a, epb41l3b, epd, epdl1, epdl2, erlin2, esrra, etnppl, f10, f5, f7, f9b, fabp10a, fabp1b.1, fabp2, fah, fam149a, fam20b, fbp1b, fdps, fetub, fga (PMID 29458080)
- fgb, fgd, fgfbp2b, fgg, fibina, fkbp5, focad, ftr43, ftsj3, fxyd6, g6pc1a.1, gata6, gins4, gja5a, gngt1, gnmt, gnpda2, gorasp1b, gp9, gpd1a, gpd1b, gphna, grhprb, grk7a, gucy2f, gys2, haao, habp2, hao1, hao2, hapln1b, has3, hdc, hipk1a, hmgcra, hmox1a, hnf4a, hoga1, hoxc12a, hp, hs6st3b, igfn1.1, igfn1.3, il17c, insig1, itih2, itih3a.1, kcnc2, kcnj5, kcnk15, klf3, klhl2, kng1, lacc1, letm1, lhfpl5a, lipf, lix1, lmo1, lrrc58b, lsm14aa, ltb4r, mafbb, malrd1, masp2, mat1a, matn1, matn3b, mavs, mfsd8, mgst2, miox, msrb2, mst1, mthfd1a, mthfd1l, mttp, myo6b, nf1b, nf2a, nfatc4, ngef, nme2a, nmrk2, npc2.1, nr5a1a, nt5c3a, odc1, opn1lw2, or71al2, oxt, paqr5a, pbld2, pck2, pcmt1, pcxb, pde3a, pde6ha, pfkfb4b, pik3r3a, pimr169, pla2g12b, pla2g15, plaat1, plaub, plg, pnp4b, galnt4, ponzr3, ponzr4, prg4b, prkcg, prss59.2, ptgdsa, pvalb5, pvalb9, pygl, qsox1, rbp2a, rbp4, rbp4l, rce1b, rel, rgrb, rgs4, rida, rnasel3, rnf11a, rpia, rrh, rs1a, s100a10a, sagb, sardh, sdr42e2, selenop, serpina1, serpina1l, serpinc1, serpind1, serpinf2b, serping1, sfxn2, sgsm3, sh3bp1, shisa4, shmt2, sid4, sidt2, slc13a2 (PMID 29458080)
- slc13a4, slc16a12b, slc22a31, slc22a6l, slc25a25a, slc27a2a, slc28a1, slc2a2, slc35a3b, slc37a4a, slc3a2a, slc43a2a, slc43a2b, slc47a1, slc6a6a, slc7a10a, slc7a7, sord, spam1, spon2b, sspn, stbd1, sult2st1, sult2st2, sult3st3, sult3st4, tagapb, tasor2, tcn2, tdo2a, tespa1, tfa, tfdp1b, tktb, tmeff1a, tmem123, tmem151a, tmem163b, tmem82, tnxba, tpk1, trarg1a, trim36, tspan13a, tspan34b, tspearb, ttr, tulp1a, txna, u2af2b, ube2a, ucp1, ugt1b2, ugt1b4, ugt5e1, ulk1a, uox, uraha, vtna, vtnb, zcchc4, znf385a (PMID 29458080)
- ins (PMID 37632306)

Butylparaben results in increased expression of mRNA:
- aasdh, abca4b, acbd4, acy3.2, adap2, adgre14, agap3, ahr1a, ankef1a, ankle2, ano8a, aqp10b, arhgap18, arhgap36, arid5b, arl15a, asap2b, bahcc1b, baiap2b, bscl2l, c6ast3, c6ast4, ccdc149a, ccka, ccn4b, cd164l2, celsr3, cfap58, chrnb1l, cpe, crispld1b, crtc1b, crygmxl1, crygs1, ctsba, ctslb, cyb561, daam2, dab1a, dedd2, dhdh.1, dhrs13a.3, disp1, dnah9l, drd1b, duoxa, dusp13a, dysf, dzip1l, efna3b, ehmt1b, erbb3a, fgd5b, fndc7a, gabra3, gabra4, gabra6b, gad2, ghrl, gjb7, glmnb, gltpb, glulc, gpr184, grin2aa, gtf2a1l, hcar1-4, hes2.1, hpse2, ifnphi4, igsf9bb, il12rb2, impg2b, inpp5jb, jarid2a, kank1b, kansl1l, kcnc3a, kcnh5b, kcnv2a, kita, larp1, lgals1l1, lgals2a, lgals8a, llgl2, lrit1a, lta4h, mfsd2aa, mgmt, mical1, mipol1, mmp17a, morc3b, mpzl2b, ms4a17c.2, msmo1, mtnr1aa, myo15aa, nansb, ncam1b, nfe2l1a, nitr10a, nmu, npas4a, nr3c2, nudt17, olfcs1, osbpl3a, pamr1b, pcdh10a, pcdh12, pde11a, phlpp1, pign, pimr196, pimr201, pimr51, pimr75, ppcdc, prdm2b, prepl, prg4a, prlhr2a, prok1, prozb, psmb8a, qdprb.2, rasa1b, rdh10b, rerglb, rgs9a, rhbdl1, rhd, rnf41l, rpusd1, rsrp1, sdk1a, serpinh1b, sesn1, sez6l, sh2d4bb, sh3yl1, shq1, sigirr, slain1b, slc12a10.3, slc31a2, slc4a2a, slc6a2 (PMID 29458080)
- spg11, spsb3a, stag2a, steap3, stk17b, tanc1a, tatdn3, tbx19, tcf3a, timd4, tle5, tmc5, tmem125a, tnfsf13, ttc39c, ubap2l, ubash3ba, ubr1, ungb, ush1ga, uts2a, uts2r1, vgll4b, vtg1, vtg4, vtg5, vtg6, vtg7, vwa5b2, wdr35, whrnb, wnt7ba, wwc1, xaf1, xk, yif1b, znf644b, znf750 (PMID 29458080)
- pck1 (PMID 37632306)

Butylparaben results in decreased activity of protein:
- ache, cat, gpx1a, sod1 (PMID 35470536)

Butylparaben affects the expression of mRNA:
- f2, insb, st3gal1 (PMID 29458080)

Interactions in context:
- morin inhibits the reaction [butylparaben results in decreased expression of INS mRNA] (PMID 37632306)
- morin inhibits the reaction [butylparaben results in increased expression of PCK1 mRNA] (PMID 37632306)

Effects on cell and tissue processes:
- butylparaben results in increased apoptotic process, in Insulin-Secreting Cells (PMID 37632306)
- morin inhibits the reaction [butylparaben results in increased apoptotic process], in Insulin-Secreting Cells (PMID 37632306)
- butylparaben results in increased detection of oxidative stress, in Insulin-Secreting Cells (PMID 37632306)
- butylparaben affects glutathione metabolic process, in Insulin-Secreting Cells (PMID 37632306)
- [butylparaben affects glutathione metabolic process] which results in decreased abundance of Glutathione, in Insulin-Secreting Cells (PMID 37632306)
- morin inhibits the reaction [[butylparaben affects glutathione metabolic process] which results in decreased abundance of Glutathione], in Insulin-Secreting Cells (PMID 37632306)
- butylparaben affects larval locomotory behavior, in Nervous System (PMID 33826164)
- butylparaben results in increased lipid oxidation, in Insulin-Secreting Cells (PMID 37632306)
- morin inhibits the reaction [butylparaben results in increased lipid oxidation], in Insulin-Secreting Cells (PMID 37632306)
- butylparaben results in increased membrane lipid catabolic process, in Head (PMID 35470536)
- butylparaben results in increased negative regulation of heart rate, in Heart (PMID 35470536, 37632306)
- morin inhibits the reaction [butylparaben results in increased negative regulation of heart rate], in Heart (PMID 37632306)
- butylparaben results in increased positive regulation of apoptotic process, in Head (PMID 35470536)
- butylparaben results in increased positive regulation of reactive oxygen species biosynthetic process, in Head (PMID 35470536)
- butylparaben affects reactive oxygen species metabolic process, in Insulin-Secreting Cells (PMID 37632306)
- [butylparaben affects reactive oxygen species metabolic process] which results in increased abundance of Reactive Oxygen Species, in Insulin-Secreting Cells (PMID 37632306)
- morin inhibits the reaction [[butylparaben affects reactive oxygen species metabolic process] which results in increased abundance of Reactive Oxygen Species], in Insulin-Secreting Cells (PMID 37632306)
- butylparaben results in increased superoxide anion generation, in Insulin-Secreting Cells (PMID 37632306)
- [butylparaben results in increased superoxide anion generation] which results in increased abundance of Superoxides, in Insulin-Secreting Cells (PMID 37632306)
- morin inhibits the reaction [[butylparaben results in increased superoxide anion generation] which results in increased abundance of Superoxides], in Insulin-Secreting Cells (PMID 37632306)
- butylparaben affects thigmotaxis, in Nervous System (PMID 33826164)
